Reaction catalysed:
- indole-3-acetaldehyde + O2 + H2O = (indol-3-yl)acetate + H2O2 + H(+)
Rhea reactions: indole-3-acetaldehyde + O2 + H2O = (indol-3-yl)acetate + H2O2 + H(+) (RHEA:16277)
Cofactors recorded on its proteins: [2Fe-2S] cluster (6), FAD (6), Mo-molybdopterin (6)

Swiss-Prot proteins (6 in 2 organisms):
- Arabidopsis thaliana (Mouse-ear cress): AAO1 (Q7G193), AAO2 (Q7G192), AAO3 (Q7G9P4), AAO4 (Q7G191)
- Zea mays (Maize): AO1 (O23887), AO2 (O23888)

This is EC 1.2.3.7, indole-3-acetaldehyde oxidase.
Other names: IAAld oxidase; IAA oxidase; indoleacetaldehyde oxidase
Class: Oxidoreductases (EC 1.-.-.-) > Acting on the aldehyde or oxo group of donors (EC 1.2.-.-) > With oxygen as acceptor (EC 1.2.3.-)
Comments:
- Isoform of EC 1.2.3.1.
- Has a preference for aldehydes having an indole-ring structure as substrate.
- May play a role in plant hormone biosynthesis as its activity is higher in the auxin-overproducing mutant, super-root1, than in wild-type Arabidopsis thaliana.
- While (indol-3-yl)acetaldehyde is the preferred substrate, it also oxidizes indole-3-carbaldehyde and acetaldehyde, but more slowly.
